Peptide vaccines and peptidomimetics targeting HER and VEGF proteins may offer a potentially new paradigm in cancer immunotherapy
Peptide vaccines and peptidomimetics targeting HER and VEGF proteins may offer a potentially new paradigm in cancer immunotherapy. Pravin TP Kaumaya, et al. Future Oncol. ;8(8):961-987. PMC4591923, Figure 1

The signaling pathways of VEGF and HER family members and the current drugs that target these proteins in cancer are shown. HER-2 can heterodimerize with any of the ligand-activated HER receptors (HER-1, HER-3 or HER-4) and this association leads to intracellular signaling via two major pathways, the MAPK pathway and the PI3K pathway, leading to proliferation, cell survival, metastasis and angiogenesis. On the other hand, VEGF can bind to its main receptor, VEGFR-2 (KDR), and this binding causes intracellular phosphorylation of the receptor, thereby stimulating the PI3K pathway and stimulating angiogenesis. The signaling pathways can be targeted extracellularly using humanized monoclonal antibodies, such as trastuzumab and pertuzumab (HER-2), cetuximab (EGF receptor), as well as bevacizumab or VEGF Trap (VEGF), which can prevent ligand binding and activation of the receptors or can directly block binding of an activated receptor to another. At the intracellular level, small-molecule inhibitors, such as sunitinib (VEGF), lapatinib (HER-1 and HER-2) and erlotinib (HER-2), can disrupt the phosphorylation sites and directly prevent activation of the PI3K or MAPK pathways.P: Phosphate; VEGFR: VEGF receptor.

Possible Homo sapiens genes, matched automatically to the figure's text: VEGFA, TGFA, 100187907, KDR, EGFR, GRB2, MTOR
